Organism: Cupriavidus taiwanensis
Source: RegPrecise 3
Regulator type: Transcription factor
Size: 2 genes in 2 operons
Method: comparative genomics reconstruction; positions are relative to the first gene's start codon

Regulated operons:
- RALTA_A0964. Site: ACAGATACAGAGGC-(11)-ATCGTAACAGGCGG-(8)-GTTGCTGTTCCGGT-(11)-GGCCGTGTGCCTGC at -142 (score 19.9). Genes: RALTA_A0964: hypothetical protein.
- h16_A0972. Site: ACAGATACAGAGGC-(11)-ATCGTAACAGGCGG-(8)-GTTGCTGTTCCGGT-(11)-GGCCGTGTGCCTGC at -581 (score 19.9). Genes: h16_A0972 (RALTA_A0965): putative FAD dependent oxidoreductase.

Regulon: H16_A0970 regulon
Regulator family: GntR/MocR
Regulator locus tag: RALTA_A0963
Regulog: H16_A0970 - Ralstonia
